Organism: Paraburkholderia phymatum (strain DSM 17167 / CIP 108236 / LMG 21445 / STM815) (Burkholderia phymatum)

Sub-pathway: malonyl-CoA from acetyl-CoA
Step 1 of 1: Acetyl-coenzyme A carboxylase carboxyl transferase subunit alpha, gene accA (Bphy_1388), UniProt B2JIR9, EC 2.1.3.15
  N(6)-carboxybiotinyl-L-lysyl-[protein] + acetyl-CoA = N(6)-biotinyl-L-lysyl-[protein] + malonyl-CoA [RHEA:54728]
  Location: Cytoplasm
  Evidence for the pathway: by sequence model
Step 1 of 1: Acetyl-coenzyme A carboxylase carboxyl transferase subunit beta, gene accD (Bphy_4377), UniProt B2JQF1, EC 2.1.3.15
  N(6)-carboxybiotinyl-L-lysyl-[protein] + acetyl-CoA = N(6)-biotinyl-L-lysyl-[protein] + malonyl-CoA [RHEA:54728]
  Cofactors: Zn(2+)
  Location: Cytoplasm
  Evidence for the pathway: by sequence model

Pathway: malonyl-CoA biosynthesis (lipid metabolism) in Paraburkholderia phymatum (strain DSM 17167 / CIP 108236 / LMG 21445 / STM815) (Burkholderia phymatum).
